SFTPA2: pathway-derived functional interactions
Reactome functional interaction network. Organism: Homo sapiens.

SFTPA2 is acted on by [expression control] CREB1, RELA.
SFTPA2 is functionally linked, without direction, to [same complex, shared input] CKAP4, CSF2RA, CSF2RB, DMBT1, SFTPB, SFTPC, SFTPD.